A biochemical reaction

Equation
S-Adenosyl-L-methionine + Caffeate <=> S-Adenosyl-L-homocysteine + Ferulate

Compounds
S-Adenosyl-L-methionine (C00019, C15H22N6O5S)
S-Adenosyl-L-homocysteine (C00021, C14H20N6O5S)
Caffeate (C01197, C9H8O4)
Ferulate (C01494, C10H10O4)

Substrate-product pairs
S-Adenosyl-L-methionine / S-Adenosyl-L-homocysteine (RC00003)
Caffeate / Ferulate (RC00392)

Pathways
Phenylpropanoid biosynthesis (map00940)
Metabolic pathways (map01100)
Biosynthesis of secondary metabolites (map01110)

This reaction is S-adenosyl-L-methionine:3,4-dihydroxy-trans-cinnamate 3-O-methyltransferase.
KEGG reaction R03366

Enzymes
caffeate O-methyltransferase (EC 2.1.1.68)

Orthologs
caffeic acid 3-O-methyltransferase / acetylserotonin O-methyltransferase / flavone 3'-O-methyltransferase (COMT, K13066): Arabidopsis OMT1

Cross-references
RHEA: 20228
